Automatic matches of the figure's words to Homo sapiens gene names (unchecked): GDNF, GFRA1, RET

Caption: In the UrM, GDNF binds and activates the GFRα1/RET coreceptor complex, and subsequent RET-mediated signaling activates the MEK-ERK pathway, which up-regulates RET expression and stimulates proliferation of mesenchymal cells. In the UrE, GDNF binds and activates another coreceptor complex consisting of GFRα1 and a putative coreceptor signaling component (coRSC), and subsequent RET-independent signaling is responsible for increased proliferation of epithelial cells.
Paper: Glial Cell Line-Derived Neurotrophic Factor Induces Cell Proliferation in the Mouse Urogenital Sinus. Hyun-Jung Park, et al. Mol Endocrinol. 2015 Feb;29(2):289-306. PMC5414761, F8
Pathway figure: Proposed mechanism for GDNF-induced proliferation of mesenchymal and epithelial cells in the UGS
